An enzyme

Reaction:
* GDP-alpha-D-perosamine + 2-oxoglutarate = GDP-4-dehydro-alpha-D-rhamnose + L-glutamate

Reactions in KEGG:
* GDP-4-amino-4,6-dideoxy-alpha-D-mannose + 2-Oxoglutarate <=> GDP-4-dehydro-6-deoxy-D-mannose + L-Glutamate (R10460)

Substrates:
* GDP-alpha-D-perosamine; 2-oxoglutarate

Products:
* GDP-4-dehydro-alpha-D-rhamnose; L-glutamate

Pathways:
* O-Antigen nucleotide sugar biosynthesis (map00541)
* Metabolic pathways (map01100)

Name of this enzyme: GDP-perosamine synthase
EC 2.6.1.102
Class: Transferases > Transferring nitrogenous groups > Transaminases
Systematic name: GDP-alpha-D-perosamine:2-oxoglutarate aminotransferase
Also called: RfbE; GDP-4-keto-6-deoxy-D-mannose-4-aminotransferase; GDP-perosamine synthetase; PerA; GDP-4-amino-4,6-dideoxy-alpha-D-mannose:2-oxoglutarate aminotransferase

Comment:
* A pyridoxal 5'-phosphate enzyme. D-Perosamine is one of several dideoxy sugars found in the O-specific polysaccharide of the lipopolysaccharide component of the outer membrane of Gram-negative bacteria. The enzyme catalyses the final step in GDP-alpha-D-perosamine synthesis.

Orthologs:
* perosamine synthetase (per, rfbE, K13010)

History:
* EC 2.6.1.102 created 2013

References:
* Albermann C and Piepersberg W. Expression and identification of the RfbE protein from Vibrio cholerae O1 and its use for the enzymatic synthesis of GDP-D-perosamine. Glycobiology 11:655-61 (2001) PMID:11479276
* Zhao G et al. Cloning and characterization of GDP-perosamine synthetase (Per) from Escherichia  coli O157:H7 and synthesis of GDP-perosamine in vitro. Biochem Biophys Res Commun 363:525-30 (2007) PMID:17888872
* Albermann C and Beuttler H. Identification of the GDP-N-acetyl-d-perosamine producing enzymes from Escherichia coli O157:H7. FEBS Lett 582:479-84 (2008) PMID:18201574
* Cook PD et al. Accommodation of GDP-linked sugars in the active site of GDP-perosamine synthase. Biochemistry 47:10685-93 (2008) PMID:18795799
